C5: pathway-derived functional interactions
Reactome functional interaction network. Organism: Homo sapiens.

C5 is acted on by [catalysis] C2, C3, C4A, C4B, CFB, CPB2, CPN1, CPN2, F2.
C5 is functionally linked, without direction, to [same complex, same reaction, shared input] C8A, C8B, C8G, C9, CLU.
C5 is functionally linked, without direction, to [same complex, shared input] C5AR1, C5AR2, C6, C7, CD59, CFP, GNAI1, GNAI2, GNAI3, GNAT3, GNB1, GNG2, VTN.
C5 is inhibited by (-) [inhibition] GPSM1, GPSM3.